D-Alanyl Lipoteichoic Acid Biosynthesis (SEED subsystem)

Functional roles, each with the reactions it catalyses.

D-alanine--poly(phosphoribitol) ligase subunit 1 (EC 6.1.1.13)
  45 ATP + 45 D-Alanine + Prenol-45n teichoic acid <=> 45 PPi + 45 AMP + 45 H+ + Prenol-45n teichoic acid-alanine substituted (rxn10191)
D-alanine--poly(phosphoribitol) ligase subunit 2 (EC 6.1.1.13)
  45 ATP + 45 D-Alanine + Prenol-45n teichoic acid <=> 45 PPi + 45 AMP + 45 H+ + Prenol-45n teichoic acid-alanine substituted (rxn10191)
D-alanyl transfer protein DltB
  45 ATP + 45 D-Alanine + Prenol-45n teichoic acid <=> 45 PPi + 45 AMP + 45 H+ + Prenol-45n teichoic acid-alanine substituted (rxn10191)
Poly(glycerophosphate chain) D-alanine transfer protein DltD
  45 ATP + 45 D-Alanine + Prenol-45n teichoic acid <=> 45 PPi + 45 AMP + 45 H+ + Prenol-45n teichoic acid-alanine substituted (rxn10191)
  24 ATP + 24 D-Alanine + Palmitoyllipoteichoic acid (n=24), linked, unsubstituted <=> 24 PPi + 24 AMP + 24 H+ + Palmitoyllipoteichoic acid (n=24), linked, D-alanine substituted (rxn10316)
  24 ATP + 24 D-Alanine + Myristoyllipoteichoic acid (n=24), linked, unsubstituted <=> 24 PPi + 24 AMP + 26 H+ + Myristoyllipoteichoic acid (n=24), linked, D-alanine substituted (rxn10317)
  24 ATP + 24 D-Alanine + Stearoyllipoteichoic acid (n=24), linked, unsubstituted <=> 24 PPi + 24 AMP + 24 H+ + Stearoyllipoteichoic acid (n=24), linked, D-alanine substituted (rxn10318)
  24 ATP + 24 D-Alanine + Isoheptadecanoyllipoteichoic acid (n=24), linked, unsubstituted <=> 24 PPi + 24 AMP + 24 H+ + Isoheptadecanoyllipoteichoic acid (n=24), linked, D-alanine substituted (rxn10319)
  24 ATP + 24 D-Alanine + Anteisoheptadecanoyllipoteichoic acid (n=24), linked, unsubstituted <=> 24 PPi + 24 AMP + 24 H+ + Anteisoheptadecanoyllipoteichoic acid (n=24), linked, D-alanine substituted (rxn10320)
  24 ATP + 24 D-Alanine + Isotetradecanoyllipoteichoic acid (n=24), linked, unsubstituted <=> 24 PPi + 24 AMP + 24 H+ + Isotetradecanoyllipoteichoic acid (n=24), linked, D-alanine substituted (rxn10321)
  24 ATP + 24 D-Alanine + Isopentadecanoyllipoteichoic acid (n=24), linked, unsubstituted <=> 24 PPi + 24 AMP + 24 H+ + Isopentadecanoyllipoteichoic acid (n=24), linked, D-alanine substituted (rxn10322)
  24 ATP + 24 D-Alanine + Anteisopentadecanoyllipoteichoic acid (n=24), linked, unsubstituted <=> 24 PPi + 24 AMP + 23 H+ + Anteisopentadecanoyllipoteichoic acid (n=24), linked, D-alanine substituted (rxn10323)
  24 ATP + 24 D-Alanine + Isohexadecanoyllipoteichoic acid (n=24), linked, unsubstituted <=> 24 PPi + 24 AMP + 24 H+ + Isohexadecanoyllipoteichoic acid (n=24), linked, D-alanine substituted (rxn10324)

Class: Cell Wall and Capsule > Gram-Positive cell wall components